Trichloroethylene
Homo sapiens, Comparative Toxicogenomics Database, MeSH D014241

Trichloroethylene results in increased expression of mRNA:
- BCL2A1, BCL6, BIRC3, BTG1, CTH, CXCL8, CXCR4, DENND5A, DNAJB9, EGR3, ELOVL6, EVI2A, FILIP1L, GADD45A, HERC5, HIVEP2, HMOX1, HNRNPLL, IFIT1, IFIT2, IFIT3, IFNGR2, MAP3K8, MXD1, NCF2, NEDD9, NFAT5, NFIB, NFKBIA, PELI1, PMAIP1, PRNP, PTGER2, RAB8B, RELB, RNF149, SESN2, SLC38A2, SLC7A11, STX11, TNFAIP3, USP18, XBP1, ZC3HAV1, ZCCHC2 (PMID 20359517)
- CEP170, GSTO1, HMMR, SERPINB1 (PMID 19109764)
- HAND1, NKX2-5, PLN (PMID 25847060)
- BAD, BAX (PMID 22751198)
- NOS2, NOS3 (PMID 17719164)
- SET (PMID 22245669)
- SNAI1 (PMID 34233590)

Trichloroethylene results in increased expression of protein:
- BIRC5, CCND1, CDH2, GSK3B, IL6R, IL6ST, MMP9, SNAI1 (PMID 34233590)
- CDK2, CDK4, GJA1, PCNA (PMID 34896440)
- CEP170, GSTO1, HMMR, SERPINB1 (PMID 19109764)
- EEF1A2, TAF1A, TAF1B (PMID 22771849)
- BAX, TP53 (PMID 12160929)
- PTGS2, RELA (PMID 25855085)
- SET (PMID 22245669)

Trichloroethylene results in decreased phosphorylation of protein:
- ABCF1, ANP32B, LIMA1, MAP1B, MCM2, NUCLEOLIN, PALLD, PDAP1, PLEC, MASP2, SRRM2, TMX1, ZRANB2 (PMID 26018768)

Trichloroethylene results in increased phosphorylation of protein:
- AKT1, JAK2, STAT3 (PMID 34233590)
- EIF4EBP1, MAP2, MFAP1 (PMID 26018768)
- H2AX (PMID 29722447)

Trichloroethylene results in decreased expression of mRNA:
- ATP2A2, CACNA1C, MYH7, TNNT2 (PMID 25847060)
- CYP1B1 (PMID 20359517)
- IL6 (PMID 29477354)

Trichloroethylene results in decreased expression of protein:
- CD27, TNFRSF8 (PMID 20530238)
- IL6, TNF (PMID 29477354)
- BCL2 (PMID 12160929)
- CDH1 (PMID 34233590)

Trichloroethylene results in increased activity of protein:
- NOS2, NOS3 (PMID 17719164)
- BCL2 (PMID 12160929)
- CASP3 (PMID 22245669)
- CYP2E1 (PMID 17710613)

Trichloroethylene results in decreased activity of protein:
- P2RY1, P2RY4 (PMID 12694404)
- ALAD (PMID 16140629)
- CAT (PMID 25855085)

Trichloroethylene metabolite results in increased activity of protein:
- PPARA (PMID 10581215)

Trichloroethylene results in increased mutagenesis of gene:
- VHL (PMID 15177666)

Interactions in context:
- ABCA12 affects the susceptibility to Trichloroethylene (PMID 23994554)
- 11-(2-pyrrolidin-1-ylethoxy)-14,19-dioxa-5,7,26-triazatetracyclo(19.3.1.1(2,6).1(8,12))heptacosa-1(25),2(26),3,5,8,10,12(27),16,21,23-decaene inhibits the reaction [Trichloroethylene results in increased phosphorylation of AKT1 protein] (PMID 34233590)
- 2-(4-morpholinyl)-8-phenyl-4H-1-benzopyran-4-one inhibits the reaction [Trichloroethylene results in increased phosphorylation of AKT1 protein] (PMID 34896440)
- Curcumin inhibits the reaction [Trichloroethylene results in increased expression of BIRC5 protein] (PMID 34233590)
- SET protein affects the reaction [Trichloroethylene results in increased activity of CASP3 protein] (PMID 22245669)
- naringenin inhibits the reaction [Trichloroethylene results in decreased activity of CAT protein] (PMID 25855085)
- Curcumin inhibits the reaction [Trichloroethylene results in increased expression of CCND1 protein] (PMID 34233590)
- 11-(2-pyrrolidin-1-ylethoxy)-14,19-dioxa-5,7,26-triazatetracyclo(19.3.1.1(2,6).1(8,12))heptacosa-1(25),2(26),3,5,8,10,12(27),16,21,23-decaene inhibits the reaction [Trichloroethylene results in decreased expression of CDH1 protein] (PMID 34233590)
- Curcumin inhibits the reaction [Trichloroethylene results in decreased expression of CDH1 protein] (PMID 34233590)
- SNAI1 protein affects the reaction [Trichloroethylene results in decreased expression of CDH1 protein] (PMID 34233590)
- 11-(2-pyrrolidin-1-ylethoxy)-14,19-dioxa-5,7,26-triazatetracyclo(19.3.1.1(2,6).1(8,12))heptacosa-1(25),2(26),3,5,8,10,12(27),16,21,23-decaene inhibits the reaction [Trichloroethylene results in increased expression of CDH2 protein] (PMID 34233590)
- Curcumin inhibits the reaction [Trichloroethylene results in increased expression of CDH2 protein] (PMID 34233590)
- SNAI1 protein affects the reaction [Trichloroethylene results in increased expression of CDH2 protein] (PMID 34233590)
- 2-(4-morpholinyl)-8-phenyl-4H-1-benzopyran-4-one inhibits the reaction [Trichloroethylene results in increased expression of CDK2 protein] (PMID 34896440)
- GJA1 protein affects the reaction [Trichloroethylene results in increased expression of CDK2 protein] (PMID 34896440)
- CYP1A1 gene polymorphism results in increased susceptibility to Trichloroethylene (PMID 19351467)
- CYP2E1 gene polymorphism results in increased susceptibility to Trichloroethylene (PMID 19351467)
- CYP2E1 protein affects the metabolism of Trichloroethylene (PMID 17710613)
- CYP2E1 protein affects the susceptibility to Trichloroethylene (PMID 35763063)
- CYP2E1 protein results in increased metabolism of Trichloroethylene (PMID 10841534, 18350910)
- CYP2E1 protein results in increased oxidation of Trichloroethylene (PMID 1664256, 29897530)
- [CYP2E1 protein results in increased oxidation of Trichloroethylene] which results in increased abundance of Trichloroacetic Acid (PMID 29897530)
- Trichloroethylene results in increased expression of and affects the localization of EEF1A1 protein (PMID 22771849)
- Trichloroethylene promotes the reaction [gamma-Aminobutyric Acid results in increased activity of GABBR1 protein] (PMID 10683198)
- Enflurane inhibits the reaction [Trichloroethylene promotes the reaction [gamma-Aminobutyric Acid results in increased activity of [GABRA1 protein binds to GABRB1 protein]]] (PMID 10825391)
- Trichloroethylene promotes the reaction [gamma-Aminobutyric Acid results in increased activity of [GABRA1 protein binds to GABRB1 protein]] (PMID 10825391)
- 2-(4-morpholinyl)-8-phenyl-4H-1-benzopyran-4-one inhibits the reaction [Trichloroethylene results in increased expression of GJA1 protein] (PMID 34896440)
- GJA1 protein affects the reaction [Trichloroethylene results in increased expression of PCNA protein] (PMID 34896440)
- GLRA1 protein mutant form affects the susceptibility to Trichloroethylene (PMID 10825391)
- GLRA1 protein results in increased susceptibility to Trichloroethylene (PMID 10825391)
- Trichloroethylene affects the reaction [Glycine Agents results in increased activity of GLRA1 protein mutant form] (PMID 10825391)
- Trichloroethylene promotes the reaction [Glycine Agents results in increased activity of GLRA1 protein] (PMID 10825391)
- 11-(2-pyrrolidin-1-ylethoxy)-14,19-dioxa-5,7,26-triazatetracyclo(19.3.1.1(2,6).1(8,12))heptacosa-1(25),2(26),3,5,8,10,12(27),16,21,23-decaene inhibits the reaction [Trichloroethylene results in increased expression of GSK3B protein] (PMID 34233590)
- 1-aminobenzotriazole inhibits the reaction [Trichloroethylene results in increased phosphorylation of H2AX protein] (PMID 29722447)
- 2-morpholin-4-yl-6-thianthren-1-yl-pyran-4-one inhibits the reaction [Trichloroethylene results in increased phosphorylation of H2AX protein] (PMID 29722447)
- Disulfiram inhibits the reaction [Trichloroethylene results in increased phosphorylation of H2AX protein] (PMID 29722447)
- [Trichloroethylene co-treated with Tetradecanoylphorbol Acetate co-treated with Ionomycin] results in increased expression of IFNG mRNA (PMID 26343699)
- [Trichloroethylene co-treated with Tetradecanoylphorbol Acetate co-treated with Ionomycin] results in increased expression of IL2 mRNA (PMID 26343699)
- [Trichloroethylene co-treated with Tetradecanoylphorbol Acetate co-treated with Ionomycin] results in increased expression of IL2 protein (PMID 26343699)
- [Trichloroethylene co-treated with Tetradecanoylphorbol Acetate co-treated with Ionomycin] results in increased expression of IL2RA protein (PMID 26343699)
- IL4 gene polymorphism results in increased susceptibility to Trichloroethylene (PMID 19351467)
- Curcumin inhibits the reaction [Trichloroethylene results in increased expression of IL6R protein] (PMID 34233590)
- Curcumin inhibits the reaction [Trichloroethylene results in increased expression of IL6ST protein] (PMID 34233590)
- 11-(2-pyrrolidin-1-ylethoxy)-14,19-dioxa-5,7,26-triazatetracyclo(19.3.1.1(2,6).1(8,12))heptacosa-1(25),2(26),3,5,8,10,12(27),16,21,23-decaene inhibits the reaction [Trichloroethylene results in increased phosphorylation of JAK2 protein] (PMID 34233590)
- Curcumin inhibits the reaction [Trichloroethylene results in increased phosphorylation of JAK2 protein] (PMID 34233590)
- NAT1 gene polymorphism results in increased susceptibility to Trichloroethylene (PMID 19834256)
- NAT2 gene polymorphism results in increased susceptibility to Trichloroethylene (PMID 19834256)
- [Trichloroethylene results in increased activity of NOS2 protein] which results in increased chemical synthesis of Nitric Oxide (PMID 17719164)
- [Trichloroethylene results in increased activity of NOS3 protein] which results in increased chemical synthesis of Nitric Oxide (PMID 17719164)
- Trichloroethylene binds to and results in decreased activity of P2RX3 protein (PMID 12694404)
- Trichloroethylene inhibits the reaction [[alpha,beta-methyleneadenosine 5'-triphosphate binds to and results in increased activity of P2RX3 protein] which results in increased abundance of Calcium] (PMID 12694404)
- Trichloroethylene inhibits the reaction [[Adenosine Triphosphate binds to and results in increased activity of P2RY1 protein] which results in increased abundance of Calcium] (PMID 12694404)
- Trichloroethylene inhibits the reaction [[Adenosine Triphosphate binds to and results in increased activity of P2RY4 protein] which results in increased abundance of Calcium] (PMID 12694404)
- 2-(4-morpholinyl)-8-phenyl-4H-1-benzopyran-4-one inhibits the reaction [Trichloroethylene results in increased expression of PCNA protein] (PMID 34896440)
- PRSS1 affects the susceptibility to Trichloroethylene (PMID 23994554)
- naringenin inhibits the reaction [Trichloroethylene results in increased expression of PTGS2 protein] (PMID 25855085)
- naringenin inhibits the reaction [Trichloroethylene results in increased expression of RELA protein] (PMID 25855085)
- SET protein affects the susceptibility to Trichloroethylene (PMID 22245669)
- 11-(2-pyrrolidin-1-ylethoxy)-14,19-dioxa-5,7,26-triazatetracyclo(19.3.1.1(2,6).1(8,12))heptacosa-1(25),2(26),3,5,8,10,12(27),16,21,23-decaene inhibits the reaction [Trichloroethylene results in increased expression of SNAI1 protein] (PMID 34233590)
- Curcumin inhibits the reaction [Trichloroethylene results in increased expression of SNAI1 protein] (PMID 34233590)
- Curcumin inhibits the reaction [Trichloroethylene results in increased phosphorylation of STAT3 protein] (PMID 34233590)

Effects on cell and tissue processes:
- naringenin inhibits the reaction [Trichloroethylene results in increased apoptotic process], in HaCaT Cells (PMID 25855085)
- Trichloroethylene results in increased apoptotic process, in HaCaT Cells (PMID 25855085)
- Trichloroethylene results in increased cell chemotaxis, in Hep G2 Cells (PMID 34233590)
- Trichloroethylene results in increased cell chemotaxis, in Liver, Cell Line, Transformed (PMID 34233590)
- [Trichloroethylene co-treated with Tetradecanoylphorbol Acetate co-treated with Ionomycin] results in increased cell death, in Jurkat Cells (PMID 26343699)
- 2-(4-morpholinyl)-8-phenyl-4H-1-benzopyran-4-one inhibits the reaction [Trichloroethylene results in increased cell population proliferation], in Embryonic Stem Cells, Cell Line (PMID 34896440)
- GJA1 protein affects the reaction [Trichloroethylene results in increased cell population proliferation], in Embryonic Stem Cells, Cell Line (PMID 34896440)
- Trichloroethylene results in increased cell population proliferation, in Embryonic Stem Cells, Cell Line (PMID 34896440)
- naringenin inhibits the reaction [[Trichloroethylene affects cellular calcium ion homeostasis] which results in increased abundance of Calcium], in HaCaT Cells, Intracellular Space (PMID 25855085)
- Trichloroethylene affects cellular calcium ion homeostasis, in HaCaT Cells, Intracellular Space (PMID 25855085)
- [Trichloroethylene affects cellular calcium ion homeostasis] which results in increased abundance of Calcium, in HaCaT Cells, Intracellular Space (PMID 25855085)
- Trichloroethylene results in decreased cellular metabolic process, in HaCaT Cells (PMID 25855085)
- naringenin inhibits the reaction [Trichloroethylene results in increased DNA catabolic process, endonucleolytic], in HaCaT Cells (PMID 25855085)
- Trichloroethylene results in increased DNA catabolic process, endonucleolytic, in HaCaT Cells (PMID 25855085)
- naringenin inhibits the reaction [[Trichloroethylene affects glutathione metabolic process] which results in decreased abundance of Glutathione], in HaCaT Cells (PMID 25855085)
- Trichloroethylene affects glutathione metabolic process, in HaCaT Cells (PMID 25855085)
- [Trichloroethylene affects glutathione metabolic process] which results in decreased abundance of Glutathione, in HaCaT Cells (PMID 25855085)
- [CYP2E1 protein affects hypersensitivity] which affects the susceptibility to Trichloroethylene, in Serum (PMID 35763063)
- naringenin inhibits the reaction [Trichloroethylene results in increased lactate dehydrogenase activity], in HaCaT Cells, Extracellular Fluid (PMID 25855085)
- Trichloroethylene results in increased lactate dehydrogenase activity, in HaCaT Cells, Extracellular Fluid (PMID 25855085)
- naringenin inhibits the reaction [[Trichloroethylene affects regulation of mitochondrial membrane potential] which results in decreased membrane depolarization], in HaCaT Cells, Mitochondria (PMID 25855085)
- naringenin inhibits the reaction [Trichloroethylene results in increased membrane depolarization], in HaCaT Cells, Mitochondria (PMID 25855085)
- [Trichloroethylene affects regulation of mitochondrial membrane potential] which results in decreased membrane depolarization, in HaCaT Cells, Mitochondria (PMID 25855085)
- Trichloroethylene results in increased membrane depolarization, in HaCaT Cells, Mitochondria (PMID 25855085)
- naringenin inhibits the reaction [Trichloroethylene results in increased negative regulation of cell cycle], in HaCaT Cells (PMID 25855085)
- Trichloroethylene results in increased negative regulation of cell cycle, in HaCaT Cells (PMID 25855085)
- Acetylcysteine inhibits the reaction [Trichloroethylene results in decreased positive regulation of cell population proliferation], in Jurkat Cells (PMID 23559643)
- Trichloroethylene results in decreased positive regulation of cell population proliferation, in Jurkat Cells (PMID 23559643)
- Trichloroethylene results in increased positive regulation of cytosolic calcium ion concentration, in Jurkat Cells (PMID 23559643)
- Trichloroethylene results in increased positive regulation of reactive oxygen species biosynthetic process, in Jurkat Cells (PMID 23559643)
- Trichloroethylene results in increased positive regulation of response to DNA damage stimulus, in Hepatocytes, Cells, Cultured (PMID 29722447)
- naringenin inhibits the reaction [Trichloroethylene results in increased protein kinase C activity], in HaCaT Cells (PMID 25855085)
- Trichloroethylene results in increased protein kinase C activity, in HaCaT Cells (PMID 25855085)
- naringenin inhibits the reaction [[Trichloroethylene affects reactive nitrogen species metabolic process] which results in increased abundance of Nitrites], in HaCaT Cells, Extracellular Fluid (PMID 25855085)
- Trichloroethylene affects reactive nitrogen species metabolic process, in HaCaT Cells, Extracellular Fluid (PMID 25855085)
- [Trichloroethylene affects reactive nitrogen species metabolic process] which results in increased abundance of Nitrites, in HaCaT Cells, Extracellular Fluid (PMID 25855085)
- 1,2-bis(2-aminophenoxy)ethane N,N,N',N'-tetraacetic acid acetoxymethyl ester inhibits the reaction [[Trichloroethylene affects reactive oxygen species metabolic process] which results in increased abundance of Reactive Oxygen Species], in HaCaT Cells, Intracellular Space (PMID 25855085)
- 1-aminobenzotriazole inhibits the reaction [[Trichloroethylene affects reactive oxygen species metabolic process] which results in increased abundance of Reactive Oxygen Species], in Hepatocytes, Cells, Cultured (PMID 29722447)
- Acetylcysteine inhibits the reaction [[Trichloroethylene affects reactive oxygen species metabolic process] which results in increased abundance of Reactive Oxygen Species], in Hepatocytes, Cells, Cultured (PMID 29722447)
- Disulfiram inhibits the reaction [[Trichloroethylene affects reactive oxygen species metabolic process] which results in increased abundance of Reactive Oxygen Species], in Hepatocytes, Cells, Cultured (PMID 29722447)
- naringenin inhibits the reaction [[Trichloroethylene affects reactive oxygen species metabolic process] which results in increased abundance of Reactive Oxygen Species], in HaCaT Cells (PMID 25855085)
- naringenin inhibits the reaction [[Trichloroethylene affects reactive oxygen species metabolic process] which results in increased abundance of Reactive Oxygen Species], in HaCaT Cells, Intracellular Space (PMID 25855085)
- Trichloroethylene affects reactive oxygen species metabolic process, in HaCaT Cells, Intracellular Space (PMID 25855085)
- [Trichloroethylene affects reactive oxygen species metabolic process] which results in increased abundance of Reactive Oxygen Species, in Hepatocytes, Cells, Cultured (PMID 29722447)
- [Trichloroethylene affects reactive oxygen species metabolic process] which results in increased abundance of Reactive Oxygen Species, in HaCaT Cells, Intracellular Space (PMID 25855085)
- Trichloroethylene affects regulation of mitochondrial membrane potential, in HaCaT Cells, Mitochondria (PMID 25855085)
- naringenin inhibits the reaction [Trichloroethylene results in decreased superoxide dismutase activity], in HaCaT Cells (PMID 25855085)
- Trichloroethylene results in decreased superoxide dismutase activity, in HaCaT Cells (PMID 25855085)
- Trichloroethylene results in increased wound healing, spreading of cells, in Hep G2 Cells (PMID 34233590)
- Trichloroethylene results in increased wound healing, spreading of cells, in Liver, Cell Line, Transformed (PMID 34233590)
